An enzyme

Reaction:
Hydrolysis of (1->4)-D-glucosidic linkages in xyloglucans so as to successively remove oligosaccharides from the newly-formed chain end after endo-initiation on a polymer molecule

The enzyme described above: xyloglucan-specific endo-processive beta-1,4-glucanase
EC 3.2.1.155
Class: Hydrolases > Glycosylases > Glycosidases, i.e. enzymes that hydrolyse O- and S-glycosyl compounds
Systematic name: [(1->6)-alpha-D-xylo]-(1->4)-beta-D-glucan endo-processive glucohydrolase
Also called: Cel74A; [(1->6)-alpha-D-xylo]-(1->4)-beta-D-glucan exo-glucohydrolase (ambiguous); xyloglucan-specific exo-beta-1,4-glucanase (ambiguous)

Comment:
The enzyme removes branched oligosaccharides, containing preferentially four glucoside residues in the main chain, from xyloglucan molecules in a processive manner after the initial endo-type attack on a polysaccharide [1-5]. Hydrolysis occurs at either the unsubstituted D-glucopyranose residue in the main backbone and/or the D-glucopyranose residue bearing a xylosyl group [1-5]. The enzyme does not display activity, or shows very low activity, towards other beta-D-glucans [1,2,4,5].

Orthologs:
xyloglucan-specific exo-beta-1,4-glucanase (CEL74A, K18578)

History:
EC 3.2.1.155 created 2005, withdrawn at public-review stage, modified and reinstated 2006, modified 2020

References:
Grishutin SG et al. Specific xyloglucanases as a new class of polysaccharide-degrading enzymes. Biochim Biophys Acta 1674:268-81 (2004) PMID:15541296
Ichinose H et al. Characterization of an endo-processive-type xyloglucanase having a beta-1,4-glucan-binding module and an endo-type xyloglucanase from Streptomyces avermitilis. Appl Environ Microbiol 78:7939-45 (2012) PMID:22941084
Matsuzawa T et al. Key amino acid residues for the endo-processive activity of GH74 xyloglucanase. FEBS Lett 588:1731-8 (2014) PMID:24657616
Arnal G et al. Structural enzymology reveals the molecular basis of substrate regiospecificity and processivity of an exemplar bacterial glycoside hydrolase family 74 endo-xyloglucanase. Biochem J 475:3963-3978 (2018) PMID:30463871
Arnal G et al. Substrate specificity, regiospecificity, and processivity in glycoside hydrolase  family 74. J Biol Chem 294:13233-13247 (2019) PMID:31324716
Gusakov AV. Additional sequence and structural characterization of an endo-processive GH74 xyloglucanase from Myceliophthora thermophila and the revision of the EC 3.2.1.155 entry. Biochim Biophys Acta Gen Subj 1864:129511 (2020) PMID:31911243
